L-Arginyl-protein (cpd11710) in ModelSEED biochemistry

formula C7H14N5O2R2, charge 1, mass 202.0; SMILES *NC(=O)[C@H](CCC[NH+]=C(N)N)NC(*)=O

Synonyms: Peptide L-arginine; Peptidyl-L-arginine; Protein-L-arginine

KEGG C00613

Formed in:
- Protein + L-Arginyl-tRNA <=> tRNA + L-Arginyl-protein (rxn06511, EC 2.3.2.8)
- H2O + Protein-Nomega-(ADP-D-ribosyl)-L-arginine <=> ADPribose + L-Arginyl-protein (rxn07443, EC 3.2.2.19)
- Protein + L-Arginyl-tRNA <=> H+ + L-Arginyl-protein + tRNA(Arg) (rxn11996, EC 2.3.2.8)
- L-Arginyl-tRNA <=> L-Arginyl-protein (rxn15016)
Consumed in:
- H2O + L-Arginyl-protein <=> NH3 + Protein L-citrulline (rxn06193, EC 3.5.3.15)
- NAD + L-Arginyl-protein <=> H+ + Nicotinamide + Protein-Nomega-(ADP-D-ribosyl)-L-arginine (rxn14162, EC 2.4.2.31)